# Mikanolide
KEGG compound C09511

[Properties]
  Formula: C15H14O6
  Exact mass: 290.0790
  Mol weight: 290.27

[Classification]
  Phytochemical compounds > Terpenoids > Sesquiterpenoids (C15) > Germacrenes

[Cross-references]
  CAS: 17928-61-9
  PubChem: 11702
  KNApSAcK: C00003332
  NIKKAJI: J20.718G
